ADAP1: innate immunity interactions
Curated in InnateDB. Organism: Homo sapiens.

- ADAP1 interacts with PRKCA (physical association). pull down, PMID 12893243
- ADAP1 interacts with PRKCE (physical association). pull down, PMID 12893243
- ADAP1 interacts with PRKCZ (physical association). pull down, PMID 12893243; affinity chromatography technology, PMID 12893243
- PRKD1 interacts with ADAP1 (physical association). pull down, PMID 12893243
- Phosphorylation of ADAP1 by PRKD1 (phosphorylation reaction; PRKD1 as enzyme, ADAP1 as enzyme target). protein kinase assay, PMID 12893243
- Phosphorylation of ADAP1 by PRKCE (phosphorylation reaction; PRKCE as enzyme, ADAP1 as enzyme target). protein kinase assay, PMID 12893243
- Phosphorylation of ADAP1 by PRKCA (phosphorylation reaction; PRKCA as enzyme, ADAP1 as enzyme target). protein kinase assay, PMID 12893243
- Phosphorylation of ADAP1 by PRKCZ (phosphorylation reaction; PRKCZ as enzyme, ADAP1 as enzyme target). protein kinase assay, PMID 12893243